A compound

Properties:
  Sequence: (A chain) ALEILQEEDL IDEDDIPVRS FFPENWLWRV ETVDRFQILT LWLPDSLTTW EIHGLSLSKT KGLCVATPVQ LRVFREFHLH LRLPMSVRRF EQLELRPVLY NYLDKNLTVS VHVSPVEGLC LAGGGGLAQQ VLVPAGSARP VAFSVVPTAA AAVSLKVVAR GSFEFPVGDA VSKVLQIEKE GAIHREELVY ELNPLDHRGR TLEIPGNSDP NMIPDGDFNS YVRVTASDPL DTLGSEGALS PGGVASLLRL PRGCGEQTMI YLAPTLAASR YLDKTEQWST LPPETKDHAV DLIQKGYMRI QQFRKADGSY AAWLSRDSST WLTAFVLKVL SLAQEQVGGS PEKLQETSNW LLSQQQADGS FQDPCPVLDR SMQGGLVGND ETVALTAFVT IALHHGLAVF QDEGAEPLKQ RVEASISKAN SFLGEKASAG LLGAHAAAIT AYALTLTKAP VDLLGVAHNN LMAMAQETGD NLYWGSVTGS QSNAVSPTPA PRNPSDPMPQ APALWIETTA YALLHLLLHE GKAEMADQAS AWLTRQGSFQ GGFRSTQDTV IALDALSAYW IASHTTEERG LNVTLSSTGR NGFKSHALQL NNRQIRGLEE ELQFSLGSKI NVKVGGNSKG TLKVLRTYNV LDMKNTTCQD LQIEVTVKGH VEYTMEANED YEDYEYDELP AKDDPDAPLQ PVTPLQLFEG (B chain) KPRLLLFSPS VVHLGVPLSV GVQLQDVPRG QVVKGSVFLR NPSRNNVPCS PKVDFTLSSE RDFALLSLQV PLKDAKSCGL HQLLRGPEVQ LVAHSPWLKD SLSRTTNIQG INLLFSSRRG HLFLQTDQPI YNPGQRVRYR VFALDQKMRP STDTITVMVE NSHGLRVRKK EVYMPSSIFQ DDFVIPDISE PGTWKISARF SDGLESNSST QFEVKKYVLP NFEVKITPGK PYILTVPGHL DEMQLDIQAR YIYGKPVQGV AYVRFGLLDE DGKKTFFRGL ESQTKLVNGQ SHISLSKAEF QDALEKLNMG ITDLQGLRLY VAAAIIESPG GEMEEAELTS WYFVSSPFSL DLSKTKRHLV PGAPFLLQAL VREMSGSPAS GIPVKVSATV SSPGSVPEVQ DIQQNTDGSG QVSIPIIIPQ TISELQLSVS AGSPHPAIAR LTVAAPPSGG PGFLSIERPD SRPPRVGDTL NLNLRAVGSG ATFSHYYYMI LSRGQIVFMN REPKRTLTSV SVFVDHHLAP SFYFVAFYYH GDHPVANSLR VDVQAGACEG KLELSVDGAK QYRNGESVKL HLETDSLALV ALGALDTALY AAGSKSHKPL NMGKVFEAMN SYDLGCGPGG GDSALQVFQA AGLAFSDGDQ WTLSRKRLSC PKEKTT (G chain) EAPKVVEEQE SRVHYTVCIW RNGKVGLSGM AIADVTLLSG FHALRADLEK LTSLSDRYVS HFETEGPHVL LYFDSVPTSR ECVGFEAVQE VPVGLVQPAS ATLYDYYNPE RRCSVFYGAP SKSRLLATLC SAEVCQCAEG KCPRQRRALE RGLQDEDGYR MKFACYYPRV EYGFQVKVLR EDSRAAFRLF ETKITQVLHF TKDVKAAANQ MRNFLVRASC RLRLEPGKEY LIMGLDGATY DLEGHPQYLL DSNSWIEEMP SERLCRSTRQ RAACAQLNDF LQEYGTQGCQ V
  Type: Peptide
  Organism: Homo sapiens

Pathways:
  Complement and coagulation cascades (map04610)

Networks:
  Kaposi sarcoma-associated herpesvirus (KSHV) (nt06164)
  Herpes simplex virus 1 (HSV-1) (nt06168)
  SARS coronavirus 2 (SARS-CoV-2) (nt06171)
  Complement cascade (nt06513)

Name of this compound: Complement component 4b
KEGG compound C22542
Also called: C4b

Cross-references:
  PubChem: 497619901
